Mammalian catecholamine biosynthetic pathway from Phenylalanine
Palm Fruit Bioactives augment expression of Tyrosine Hydroxylase in the Nile Grass Rat basal ganglia and alter the colonic microbiome. Robert P. Weinberg, et al. Sci Rep. 2019;9:18625. PMC6901528, F2

Mammalian catecholamine biosynthetic pathway from Phenylalanine. Phenylalanine hydroxylase converts phenylalanine to tyrosine. Tyrosine hydroxylase hydroxylates tyrosine to L-DOPA. L-DOPA is converted to dopamine by aromatic amino acid decarboxylase. Dopamine-β-hydroxylase hydroxylates dopamine to norepinephrine, which is then methylated to epinephrine by phenylethanolamine N-methyltransferase.

Text mining of the figure suggests these Mus musculus genes: Th, H2, da, oh
